Relations of Homo sapiens STN1 in Comparative Toxicogenomics Database, through Pathway Commons
Gene-to-gene relations here were derived automatically, often by joining two papers through a shared chemical. They need not mean that one gene acts on the other.

STN1 has its expression controlled by INS [PMID 28628672]; NOG [PMID 27188386]; PPARA [PMID 19710929].
STN1 is affected by 17beta-estradiol [PMID 22574217]; 2-methylcholine [PMID 21179406]; 3-isobutyl-1-methyl-7H-xanthine [PMID 28628672]; 4,4'-sulfonyldiphenol [PMID 31601247]; Arsenic [PMID 25460668]; BKM120 [PMID 36139627]; CGP 52608 [PMID 28238834]; N-methyl-4-phenylpyridinium [PMID 24810058]; Resveratrol [PMID 23557933]; acrylamide [PMID 32763439]; aflatoxin B1 [PMID 27153756]; all-trans-retinoic acid [PMID 23724009]; aristolochic acid A [PMID 33212167]; atrazine [PMID 22378314, 25929836]; benzo[a]pyrene [PMID 27901495]; bisphenol F [PMID 28628672]; butanal [PMID 26079696]; cisplatin [PMID 27392435]; cobalt dichloride [PMID 19320972, 19376846]; cyclosporin A [PMID 25562108]; dexamethasone [PMID 28628672]; dorsomorphin [PMID 27188386]; doxorubicin [PMID 29803840]; indometacin [PMID 28628672]; lead(0) [PMID 19921347].
STN1 is affected by methyl methanesulfonate [PMID 23649840]; methylmercury chloride [PMID 23458150, 28001369]; pirinixic acid [PMID 19710929]; potassium chromate [PMID 22714537]; quercetin [PMID 21632981]; sotorasib [PMID 36139627]; temozolomide [PMID 31758290]; trametinib [PMID 36139627]; trichostatin A [PMID 24935251]; valproic acid [PMID 25979313, 26272509, 27188386, 29154799].
STN1 is in a complex with RORA.